ITGA8: pathway-derived functional interactions
Reactome functional interaction network. Organism: Homo sapiens.

ITGA8 acts on [catalysis, same complex] FYN.
ITGA8 acts on and is inhibited (-) by [activation, inhibition] FOXC1, FOXC2, ROBO2, SLIT2.
ITGA8 is acted on by [catalysis, same complex, shared input] PTK2, PTK2B.
ITGA8 is acted on by [expression control] CTCF.
ITGA8 is functionally linked, without direction, to [same complex, shared input] ACTB, ACTBL2, ACTG1, ACTN1, ACTN2, ACTN4, CAV1, COL10A1, COL11A1, COL11A2, COL12A1, COL13A1, COL14A1, COL15A1, COL16A1, COL17A1, COL1A1, COL1A2, COL20A1, COL27A1, COL2A1, COL3A1, COL4A1, COL4A2, COL4A3, COL4A4, COL4A5, COL4A6, COL5A1, COL5A2, COL5A3, COL6A1, COL6A2, COL6A3, COL8A1, COL8A2, COL9A1, COL9A2, COL9A3, FLNA, FLNB, FN1, LAMA1, LAMA2, LAMA3, LAMA4, LAMA5, LAMB1, LAMB2, LAMB3, LAMB4, LAMC1, LAMC2, LAMC3, LTBP1, NPNT, NTN4, SPP1, TGFB1, TNC, VCL, VTN.
ITGA8 is functionally linked, without direction, to [same complex] ITGB1, ITGB2, ITGB4, ITGB5, ITGB6, ITGB7, ITGB8, ITGBL1.
ITGA8 is functionally linked, without direction, to [same reaction] EYA1, HOXA11, HOXC11, HOXD11, PAX2, WNT11.
ITGA8 is functionally linked, without direction, to [shared input] LIMS1, PARVA, PARVB.